Regulator: FOS
Type: protein
Organism: Homo sapiens
Identifier: P01100
Protein name: Protein c-Fos

Targets:
FOS up-regulates the activity of JUN by binding. PMID 2516828
FOS is a component of AP1 (complex). PMID 1904542, PMID 3142692, PMID 25875593, PMID 2467839
FOS increases the expression of CYP19A1 by transcriptional regulation. PMID 19022561
FOS increases the expression of HSD3B2 by transcriptional regulation. PMID 19022561
FOS increases the expression of STAR by transcriptional regulation. PMID 19022561